Pathway figure: Caspase-1–mediated pathway promotes generation of thromboinflammatory microparticles
Paper: Caspase-1–mediated pathway promotes generation of thromboinflammatory microparticles. Andrea S. Rothmeier, et al. J Clin Invest. 2015 Apr 1;125(4):1471-1484. PMC4396490, Figure 10
Automatic matches of the figure's words to Homo sapiens gene names (unchecked): P2RX7, IL1B, TF

Caption: Macrophage priming by IFN-γ and TLR ligands induces transcriptional upregulation of TF and proinflammatory interleukins. Activation of the macrophage P2RX7 by ATP triggers TRXR-dependent release of TRX, leading to reductive changes of the extracellular proteome, as indicated by the extracellular free thiol (SH) groups. The intracellular depletion of TRX abolishes regulatory functions of TRX and causes actin remodeling and filopodia formation as well as TXNIP-mediated inflammasome assembly and caspase-1 activation. Active caspase-1 mediates maturation and release of the proinflammatory cytokine IL-1β and facilitates activation of calpain, which in turn reverses TF retention by filamin (indicated as a red rod on the cytoplasmic side of TF) and thereby allows raft-dependent trafficking of TF onto filopodia. Membrane receptors TF, integrin β1, and PSGL1 assemble with marker proteins of highly procoagulant MPs, γ-actin, and PDI when released from PS-rich filopodia, facilitated by caspase-1 and resulting in highly procoagulant thromboinflammatory MPs. Key pharmacological inhibitors used here are placed next to their targets to indicate where the thromboinflammatory pathway is inhibited.
